Organism: Bacillus cereus (strain ATCC 14579 / DSM 31 / CCUG 7414 / JCM 2152 / NBRC 15305 / NCIMB 9373 / NCTC 2599 / NRRL B-3711)

Sub-pathway: D-glyceraldehyde 3-phosphate and acetaldehyde from 2-deoxy-alpha-D-ribose 1-phosphate
Step 1 of 2: Phosphopentomutase, gene deoB (BC_4087), UniProt Q818Z9, EC 5.4.2.7
  2-deoxy-alpha-D-ribose 1-phosphate = 2-deoxy-D-ribose 5-phosphate [RHEA:27658]
  alpha-D-ribose 1-phosphate = D-ribose 5-phosphate [RHEA:18793]
  Cofactors: Mn(2+)
  Location: Cytoplasm
  Evidence for the pathway: by sequence model
Step 2 of 2: Deoxyribose-phosphate aldolase, gene deoC (BC_1820), UniProt Q81EY8, EC 4.1.2.4
  2-deoxy-D-ribose 5-phosphate = D-glyceraldehyde 3-phosphate + acetaldehyde [RHEA:12821]
  Location: Cytoplasm
  Function: Catalyzes a reversible aldol reaction between acetaldehyde and D-glyceraldehyde 3-phosphate to generate 2-deoxy-D-ribose 5-phosphate.
  Evidence for the pathway: by sequence model

Pathway: 2-deoxy-D-ribose 1-phosphate degradation (carbohydrate degradation) in Bacillus cereus (strain ATCC 14579 / DSM 31 / CCUG 7414 / JCM 2152 / NBRC 15305 / NCIMB 9373 / NCTC 2599 / NRRL B-3711).
